Piperonyl Butoxide
Nilaparvata lugens, Comparative Toxicogenomics Database, MeSH D010882

Effects on cell and tissue processes:
- Piperonyl Butoxide inhibits the reaction [clothianidin results in decreased response to insecticide], in Body Regions (PMID 30765055)
- Piperonyl Butoxide promotes the reaction [nitenpyram results in decreased response to insecticide] (PMID 31153474)
- Piperonyl Butoxide results in increased response to insecticide, in Body Regions (PMID 32686884)
- Piperonyl Butoxide results in increased response to insecticide, in Tissues (PMID 30488546)
- [Piperonyl Butoxide results in increased response to insecticide] which results in increased susceptibility to Chlorpyrifos, in Body Regions (PMID 32686884)
- [Piperonyl Butoxide results in increased response to insecticide] which results in increased susceptibility to sulfoxaflor, in Tissues (PMID 30488546)
